Organism: Homo sapiens
Category: Metabolic

Summary:
Ramelteon is a drug that is not metabolized by the human body as determined by current research and biotransformer analysis. Ramelteon passes through the liver and is then excreted from the body mainly through the kidney.

Proteins:
Solute carrier organic anion transporter family member 1B1 (SLCO1B1, Q9Y6L6)

Compounds and other labels in the diagram:
Liver; Ramelteon

References:
PMID 29126136, PMID 10358072, PMID 10601278, PMID 10644574

Pathway: Ramelteon Drug Metabolism (SMP0130863, PW132531)